Organism: Pasteurellales
Source: RegPrecise 3
Regulator type: Transcription factor
Genomes: Haemophilus ducreyi 35000HP (2 genes); Pasteurella multocida subsp. multocida str. Pm70 (2 genes); Actinobacillus pleuropneumoniae serovar 7 str. AP76 (2 genes)
Most common sites: TCTGACCT-(16)-ATTGATAC-(8)-ATATCTGT, TCTGACCT-(16)-TTTGACAC-(8)-ATACCTAA, TCTGACCT-(16)-ATTGATGC-(8)-ATATCTGT

Regulated gene orthologs, most conserved first:
- pdxS (Pyridoxine biosynthesis glutamine amidotransferase, synthase subunit (EC 2.4.2.-)): 3 of 3 genomes (HD1593, PM1232, APP7_0616)
- pdxT (Pyridoxine biosynthesis glutamine amidotransferase, glutaminase subunit (EC 2.4.2.-)): 3 of 3 genomes (HD1592, PM1233, APP7_0617)

Regulog: PdxR - Pasteurellales
Biological process: Pyridoxine biosynthesis
Effector: Pyridoxal-5-phosphate
Regulator family: GntR/MocR
